Biphenyl degradation in Polaromonas naphthalenivorans (strain CJ2)

Class: Xenobiotic degradation

Sub-pathway: 2-hydroxy-2,4-pentadienoate and benzoate from biphenyl
Step 4 of 4: 2-hydroxy-6-oxo-6-phenylhexa-2,4-dienoate hydrolase, gene bphD (Pnap_4141), UniProt A1VUV0, EC 3.7.1.8
  2,6-dioxo-6-phenylhexa-3-enoate + H2O = 2-oxopent-4-enoate + benzoate + H(+) [RHEA:17161]
  Evidence for the pathway: by sequence model
